Tmem201 (MGI:MGI:1196277)
GO-CAM causal activity model. Organism: Mus musculus.

Annotated activities:
- Tmem201 has actin filament binding [direct assay: PMID 22349700]
- Tmem201 has lamin binding [direct assay: PMID 22349700]
- Tmem201 acts causally upstream of or within nuclear migration [mutant phenotype: PMID 22349700]
- Tmem201 acts causally upstream of or within fibroblast migration [mutant phenotype: PMID 22349700]
- Tmem201 has protein binding; input Sun2 [physical interaction: PMID 22349700]
- Tmem201 has protein binding; input Lmna [physical interaction: PMID 22349700]
Other statements:
- Tmem201 (located in nuclear membrane) [direct assay: PMID 22349700]